13 reactions in ModelSEED biochemistry, ordered through shared intermediates.

1. rxn07729 | R07939 | NADPH + O2 + H+ + Caffeine => H2O + NADP + Formaldehyde + Paraxanthine | EC 1.13.12.-, 1.14.13.179, 1.14.14.1
2. rxn07747 | R07957 | NADH + O2 + H+ + Paraxanthine => H2O + NAD + Formaldehyde + 7-Methylxanthine | EC 1.13.12.-
3. rxn07755 | 7-methylxanthine:oxygen oxidoreductase (demethylating) | NADH + O2 + H+ + 7-Methylxanthine => H2O + NAD + Formaldehyde + XAN | EC 1.14.13.128
4. rxn01522 | xanthine:NAD+ oxidoreductase | H2O + NAD + XAN <=> NADH + H+ + Urate | EC 1.1.1.204, 1.17.1.4
5. rxn07745 | R07955 | NADH + O2 + H+ + Caffeine => H2O + NAD + Formaldehyde + Theobromine | EC 1.13.12.-, 1.14.13.178
6. rxn07751 | R07961 | NADH + O2 + H+ + Theobromine => H2O + NAD + Formaldehyde + 7-Methylxanthine | EC 1.13.12.-
7. rxn07756 | 7-methylxanthine:oxygen oxidoreductase (demethylating) | NADPH + O2 + H+ + 7-Methylxanthine => H2O + NADP + Formaldehyde + XAN | EC 1.14.13.128
8. rxn01524 | Xanthine:oxygen oxidoreductase | H2O + O2 + XAN => H2O2 + Urate | EC 1.17.3.2
9. rxn40540 | caffeine N3-demethylase (NADPH) | O2 + H+ + Caffeine + NADH-P-OR-NOP <=> H2O + Formaldehyde + Paraxanthine + NAD-P-OR-NOP | EC 1.14.13.179
10. rxn44936 | paraxanthine N1-demethylase (NADH) | O2 + H+ + Paraxanthine + NADH-P-OR-NOP <=> H2O + Formaldehyde + 7-Methylxanthine + NAD-P-OR-NOP
11. rxn21901 | heteroxanthine demethylase (NADH) | O2 + H+ + 7-Methylxanthine + NADH-P-OR-NOP <=> H2O + Formaldehyde + XAN + NAD-P-OR-NOP | EC 1.14.13.128
12. rxn46029 | caffeine N1-demethylase (NADH) | O2 + H+ + Caffeine + NADH-P-OR-NOP <=> H2O + Formaldehyde + Theobromine + NAD-P-OR-NOP
13. rxn43164 | theobromine N3-demethylase (NADH) | O2 + H+ + Theobromine + NADH-P-OR-NOP <=> H2O + Formaldehyde + 7-Methylxanthine + NAD-P-OR-NOP

Name of this MetaCyc pathway: caffeine degradation III (bacteria, via demethylation)
Classes: Caffeine Degradation; Alkaloid Degradation; Nitrogen Containing Secondary Compound Degradation; Secondary Metabolite Degradation; Degradation/Utilization/Assimilation
Contained in: caffeine degradation IV (bacteria, via demethylation and oxidation)